Regulated entity: RPRD1B
Type: protein
Organism: Homo sapiens
Identifier: Q9NQG5
Protein name: Regulation of nuclear pre-mRNA domain-containing protein 1B

Curated causal relations that act on it:
1. AURKB (Aurora kinase B) up-regulates the activity of RPRD1B by phosphorylation at Ser145 (KATEEKKsLKRTFQQ).
  Evidence (PMID 30518842): Mechanistically, we revealed that CREPT/RPRD1B interacted with Aurora B to regulate the expression of Cyclin B1 in gastric cancer cells. Interestingly, Aurora B phosphorylates S145 in a well-conserved motif of CREPT/RPRD1B. We proposed that phosphorylation of CREPT/RPRD1B by Aurora B is required for promoting the transcription of Cyclin B1